# Farrerol
KEGG compound C09734

## Properties
- Formula: C17H16O5
- Exact mass: 300.0998
- Mol weight: 300.30

## Classification
- Lipids > PK  Polyketides > PK12 Flavonoids > PK1214 Flavanones
- Phytochemical compounds > Flavonoids > Flavonoids > Flavanones

## Cross-references
- CAS: 24211-30-1
- PubChem: 11922
- LIPIDMAPS: LMPK12140302
- KNApSAcK: C00008239
- PDB-CCD: JXY[PDBj]
- NIKKAJI: J16.382A
